Receptor: Tspan17
Organism: Mus musculus
Protein name: Tetraspanin-17

Ligands in cell-cell communication lists:
1. Adam10 (Disintegrin and metalloproteinase domain-containing protein 10): listed by CellTalkDB, LIANA mouse consensus; PMID 30013551